Organism: Vibrio harveyi ATCC BAA-1116
Source: RegPrecise 3
Regulator type: RNA regulatory element
Size: 5 genes in 1 operons
Method: comparative genomics reconstruction; positions are relative to the first gene's start codon

Regulated operons:
- moaA-moaB-moaC-moaD-moaE. Element: CTGGTTGCCATAACT... at -123 (score 98.9). Genes: moaA (VIBHAR_02954): Molybdenum cofactor biosynthesis protein MoaA; moaB (VIBHAR_02953): Molybdenum cofactor biosynthesis protein MoaB; moaC (VIBHAR_02952): Molybdenum cofactor biosynthesis protein MoaC; moaD (VIBHAR_02951): Molybdenum cofactor biosynthesis protein MoaD; moaE (VIBHAR_02950): Molybdenum cofactor biosynthesis protein MoaE.

Regulon: MOCO_RNA_motif regulon
Biological process: Molybdopterin biosynthesis; Molybdenum homeostasis
Effector: Molybdenum
Regulator family: RF01055
Regulog: MOCO_RNA_motif - Vibrionales
